# secondary_alcohol:NAD+ oxidoreductase
KEGG reaction R00624

Equation:
Secondary alcohol + NAD+ <=> Ketone + NADH + H+

Compounds:
* NAD+ (C00003, C21H28N7O14P2)
* NADH (C00004, C21H29N7O14P2)
* H+ (C00080, H)
* Ketone (C01450, COR2)
* Secondary alcohol (C01612, CH2OR2)

Substrate-product pairs:
* NAD+ / NADH (RC00001)
* Ketone / Secondary alcohol (RC00955)

Enzymes:
* alcohol dehydrogenase (EC 1.1.1.1)

Comment:
* general reaction

Cross-references:
* RHEA: 10743
